MNXR120125: reaction in the MetaNetX namespace

Reaction: 4-deoxy-L-threo-hex-4-enopyranosiduronate-alpha-L-rhamnopyranose 3-sulfate + H2O = alpha-L-rhamnopyranose 3-sulfate + 4-deoxy-L-threo-hex-4-enopyranuronate
Mass and charge balanced.
Compounds:
- 4-deoxy-L-threo-hex-4-enopyranosiduronate-alpha-L-rhamnopyranose 3-sulfate (MNXM147829; metacycM:CPD-17751), C12H16O13S, charge -2, SMILES C[C@@H]1OC(O)[C@H](O)[C@H](OS(=O)(=O)[O-])[C@H]1O[C@@H]1OC(C(=O)[O-])=C[C@H](O)[C@H]1O
- H2O (WATER; mnx:WATER), H2O, charge 0, SMILES [H]O[H]
- alpha-L-rhamnopyranose 3-sulfate (MNXM148877; metacycM:Rha3S), C6H11O8S, charge -1, SMILES C[C@@H]1O[C@@H](O)[C@H](O)[C@H](OS(=O)(=O)[O-])[C@H]1O
- 4-deoxy-L-threo-hex-4-enopyranuronate (MNXM729034; chebi:195277), C6H7O6, charge -1, SMILES O=C([O-])C1=C[C@H](O)[C@@H](O)C(O)O1
EC numbers: 3.2.1

The same reaction in each source database:
- MetaCyc RXN-16487: 4-deoxy-L-threo-hex-4-enopyranosiduronate-alpha-L-rhamnopyranose 3-sulfate + H2O => 4-deoxy-L-threo-hex-4-enopyranuronate + alpha-L-rhamnopyranose 3-sulfate
- ModelSEED rxn48317: H2O + 4-deoxy-L-threo-hex-4-enopyranosiduronate-alpha-L-rhamnopyranose 3-sulfate = 5-Dehydro-4-deoxy-D-glucuronate + Rha3S
